Hydrogen sulfide biosynthesis in Thiocapsa roseopersicina

Class: Sulfur metabolism

Sub-pathway: sulfite from sulfate
Step 3 of 3: Phosphoadenosine 5'-phosphosulfate reductase, gene cysH, UniProt P52672, EC 1.8.4.8
  [thioredoxin]-disulfide + sulfite + adenosine 3',5'-bisphosphate + 2 H(+) = [thioredoxin]-dithiol + 3'-phosphoadenylyl sulfate [RHEA:11724]
  Location: Cytoplasm
  Evidence for the pathway: by sequence model

Sub-pathway: hydrogen sulfide from sulfite (NADPH route)
Step 1 of 1: Sulfite reductase [NADPH] hemoprotein beta-component, gene cysI, UniProt P52673, EC 1.8.1.2
  hydrogen sulfide + 3 NADP(+) + 3 H2O = sulfite + 3 NADPH + 4 H(+) [RHEA:13801]
  Cofactors: siroheme, [4Fe-4S] cluster
  Function: Component of the sulfite reductase complex that catalyzes the 6-electron reduction of sulfite to sulfide. This is one of several activities required for the biosynthesis of L-cysteine from sulfate.
  Evidence for the pathway: by sequence model
